Receptor: A0A0C4DG17
Organism: Homo sapiens

Ligands in cell-cell communication lists:
LAMA1 (Laminin subunit alpha-1): listed by OmniPath ligrecextra; PMID 2970671
LAMA2 (Laminin subunit alpha-2): listed by OmniPath ligrecextra; PMID 2970671, 11054877
LAMB2 (Laminin subunit beta-2): listed by OmniPath ligrecextra; PMID 2970671